An L-threonine transaldolase is required for L-threo-Beta-hydroxy-Alpha-amino acid assembly during obafluorin biosynthesis
An L-threonine transaldolase is required for L-threo-β-hydroxy-α-amino acid assembly during obafluorin biosynthesis. Thomas A. Scott, et al. Nat Commun. 2017;8:15935. PMC5490192, F1

Obafluorin protein coding sequences obaA-N are labelled and coloured according to related biosynthetic functions, with operons indicated with black arrows beneath the gene cluster. The domain architectures of the aryl carrier protein ObaK and nonribosomal peptide synthetase ObaI are represented (ArCP=Aryl carrier protein; C=Condensation domain; A=Adenylation domain; PCP=Peptidyl carrier protein domain; TE=Thioesterase domain; MbtH=MbtH-like domain), and the anticipated mechanism of TE-catalysed peptide release and β-lactone ring closure is also illustrated. 6 and 7 represent breakdown products of 10, and were found to accumulate when either the biosynthesis of 5, or the assembly of 1, was disrupted. Compounds 3 and 8 were used in chemical feeding experiments in this work, but were not shown to be intermediates in the biosynthesis of 1.

Possible Mus musculus genes, matched automatically to the figure's text: te, pcp, oh, Coch
